Curated chemical-gene interactions, Comparative Toxicogenomics Database
Organism: Homo sapiens

Effects on cell and tissue processes:
- the compound results in decreased cellular metabolic process, in A549 Cells (PMID 35066937)
- the compound analog results in increased negative regulation of cellular metabolic process, in Muscle, Skeletal, Cell Line, Tumor (PMID 35390475)
- [the compound analog results in increased negative regulation of cellular metabolic process] which results in decreased uptake of Neutral Red, in Muscle, Skeletal, Cell Line, Tumor (PMID 35390475)
- the compound results in increased negative regulation of cellular metabolic process, in Muscle, Skeletal, Cell Line, Tumor (PMID 35390475)
- [the compound results in increased negative regulation of cellular metabolic process] which results in decreased uptake of Neutral Red, in Muscle, Skeletal, Cell Line, Tumor (PMID 35390475)

Compound: N(6)-benzyladenosine (MeSH C017061)
